Pathway figure: Amino acids biosynthesis in phototrophic and non-phototrophic bacteria
Paper: Carbon Metabolic Pathways in Phototrophic Bacteria and Their Broader Evolutionary Implications. Kuo-Hsiang Tang, et al. Front Microbiol. 2011;2:165. PMC3149686, F2

Caption: Amino acids biosynthesis in phototrophic and non-phototrophic bacteria. Biosynthesis of amino acids directly and indirectly employing pyruvate and oxaloacetate (OAA) as precursors is shown. The pathways for isoleucine and lysine biosynthesis are shown in blue and red, respectively. Phototrophic bacteria have not yet been known to synthesize lysine via the α-aminoadipate pathway.
